Possible Homo sapiens genes, matched automatically to the figure's text: C5, C2, C4B, C3
Possible Mus musculus genes, matched automatically to the figure's text: C2, C4b, C3, ac

Caption: SARS-CoV-2 in the complement system. Classical, lectin, and alternative are the three pathways in the complement system. Complement components C1, C2, C3, and C4 are present in plasma in inactive forms. In the classical pathway, the C1 component, C1q, recognizes apoptotic cells directly or pathogens indirectly through antibody complexes or associations with pentraxins. In the lectin pathway, mannose-binding lectin (MBL) binds the surface of the pathogen. Serine proteases complex with C1q (C1r/C1s) and MBL (MASP: MBL-associated serine protease), which leads to cleavage of C4 to its fragments (C4b and C4a) and the formation of a C3 and C5 convertase. In the alternative pathway, C3 is spontaneously hydrolyzed and through the activity of factor D forms a C3 convertase and subsequently a C5 convertase. Mast cell tryptase, thrombin or kallikrein can also cleave C3 and C5 whereas renin cleaves only C3. Cleavage fragments from these pathways (e.g. C3a, C5a, C5b) activate immune cell subsets to produce inflammation or coagulation. The terminal product of these pathways, C5b6789, is a membrane attack complex (MAC), that creates a pore in cell membranes by displacing phospholipids. The resulting cell lysis induces inflammatory responses. C1q also acts independent of the complement system and binds its receptor (C1qR) on aggregated platelets and endothelial cells in the promotion of coagulation and angiogenesis, respectively. Tissue and organ damage and excessive inflammation in some COVID-19 patients may indicate that SARS-CoV-2 activates the complement cascade. C1, C3, and C5 inhibitors (i) block factor formation in the complement cascade.
Paper: COVID-19 Usurps Host Regulatory Networks. Colleen S. Curran, et al. Front Pharmacol. 2020;11:1278. PMC7456869, F5
Pathway figure: SARS-CoV-2 in the complement system
